Purine and pyrimidine metabolism in Limosilactobacillus fermentum ATCC 14931
Subsystem of Koduru2022 - Lactobacillus fermentum ATCC 14931 (BioModels MODEL2210190004), a genome-scale metabolic model of Limosilactobacillus fermentum ATCC 14931. It holds 125 reactions and 76 genes.

reaction | equation | compartment | EC | gene rule | PMID
ADK1: adenylate kinase | AMP + ATP → 2 ADP | cytoplasm | 2.7.4.3 | COBRAProtein66 | -
ADK2: adenylate kinase (Inorganic triphosphate) | AMP + Inorganic triphosphate ⇌ ADP + Diphosphate | cytoplasm | 2.7.4.3 | COBRAProtein66 | -
CBPS: carbamoyl-phosphate synthase (glutamine-hydrolysing) | 2 ATP + L-Glutamine + H2O + Bicarbonate → 2 ADP + Carbamoyl phosphate + L-Glutamate + 2 H+ + Phosphate | cytoplasm | 6.3.5.5 | ((COBRAProtein133 or COBRAProtein131) and (COBRAProtein132 or COBRAProtein130)) or (COBRAProtein128 and COBRAProtein129) | -
CSND: Cytosine deaminase | Cytosine + H2O + H+ → Ammonium + Uracil | cytoplasm | 3.5.4.1 | COBRAProtein63 or COBRAProtein147 | -
UPPRT: uracil phosphoribosyltransferase | 5-Phospho-alpha-D-ribose 1-diphosphate + Uracil → Diphosphate + UMP | cytoplasm | 2.4.2.9 | COBRAProtein498 or COBRAProtein497 or COBRAProtein499 | -
URIDK1: uridylate kinase (UMP) | ATP + UMP → ADP + UDP | cytoplasm | 2.7.4.9 | COBRAProtein501 | -
NTD2: 5'-nucleotidase (UMP) | H2O + UMP → Phosphate + Uridine | cytoplasm | 3.1.3.5 | COBRAProtein576 | -
URIK1: uridine kinase (ATP:Uridine) | ATP + Uridine → ADP + H+ + UMP | cytoplasm | 2.7.1.48 | COBRAProtein160 | -
URIK4: UTP uridine 5 phosphotransferase | Uridine + UTP ⇌ H+ + UDP + UMP | cytoplasm | 2.7.1.48 | COBRAProtein160 | -
URIK5: dATP uridine 5 phosphotransferase | dATP + Uridine ⇌ dADP + H+ + UMP | cytoplasm | 2.7.1.48 | COBRAProtein160 | -
DADK: deoxyadenylate kinase | ATP + dAMP ⇌ ADP + dADP | cytoplasm | 2.7.4.11 | COBRAProtein66 | -
NDPK8: nucleoside-diphosphate kinase (ATP:dADP) | ATP + dADP ⇌ ADP + dATP | cytoplasm | 2.7.4.6 | COBRAProtein364 | -
GK2: guanylate kinase (GMP:dATP) | dATP + GMP → dADP + GDP | cytoplasm | 2.7.4.8 | COBRAProtein238 or COBRAProtein237 | -
CYTDK4: dATP cytidine 5 phosphotransferase | Cytidine + dATP ⇌ CMP + dADP + H+ | cytoplasm | 2.7.1.48 | COBRAProtein160 | -
NTPP5: Nucleoside triphosphate pyrophosphorylase (datp) | dATP + H2O → dAMP + H+ + Diphosphate | cytoplasm | 3.6.1.19 | COBRAProtein377 or COBRAProtein376 or COBRAProtein375 | -
NTD6: 2'-Deoxyadenosine 5'-monophosphate phosphohydrolase | dAMP + H2O → Deoxyadenosine + Phosphate | cytoplasm | 3.1.3.5 | COBRAProtein576 | -
DADNK: deoxyadenosine kinase | ATP + Deoxyadenosine → ADP + dAMP + H+ | cytoplasm | 2.7.1.76 | COBRAProtein163 or COBRAProtein162 | -
URIK6: dTTP uridine 5 phosphotransferase | dTTP + Uridine ⇌ dTDP + H+ + UMP | cytoplasm | 2.7.1.48 | COBRAProtein160 | -
NDPK4: nucleoside-diphosphate kinase (ATP:dTDP) | ATP + dTDP ⇌ ADP + dTTP | cytoplasm | 2.7.4.6 | COBRAProtein364 | -
NTPP7: Nucleoside triphosphate pyrophosphorylase (dttp) | dTTP + H2O → dTMP + H+ + Diphosphate | cytoplasm | 3.6.1.19 | COBRAProtein377 or COBRAProtein376 or COBRAProtein375 | -
DTMPK: dTMP kinase | ATP + dTMP → ADP + dTDP | cytoplasm | 2.7.4.9 | COBRAProtein194 | -
CYTDK6: dTTP cytidine 5 phosphotransferase | Cytidine + dTTP ⇌ CMP + dTDP + H+ | cytoplasm | 2.7.1.48 | COBRAProtein160 | -
NTD5: 5'-nucleotidase (dTMP) | dTMP + H2O → Phosphate + Thymidine | cytoplasm | 3.1.3.5 | COBRAProtein576 | -
TMDK1: thymidine kinase (ATP:thymidine) | ATP + Thymidine → ADP + dTMP + H+ | cytoplasm | 2.7.1.21 | COBRAProtein195 | -
TMDK2: thymidine kinase (GTP:Thymidine) | GTP + Thymidine → dTMP + GDP + H+ | cytoplasm | 2.7.1.21 | COBRAProtein195 | -
URIK7: dCTP uridine 5 phosphotransferase | dCTP + Uridine ⇌ dCDP + H+ + UMP | cytoplasm | 2.7.1.48 | COBRAProtein160 | -
CYTK2: cytidylate kinase (dCMP) | ATP + dCMP ⇌ ADP + dCDP | cytoplasm | 2.7.4.14 | COBRAProtein161 | -
NDPK7: nucleoside-diphosphate kinase (ATP:dCDP) | ATP + dCDP ⇌ ADP + dCTP | cytoplasm | 2.7.4.6 | COBRAProtein364 | -
NTPP3: Nucleoside triphosphate pyrophosphorylase (dctp) | dCTP + H2O → dCMP + H+ + Diphosphate | cytoplasm | 3.6.1.19 | COBRAProtein377 or COBRAProtein376 or COBRAProtein375 | -
DCK1: deoxycytidine kinase | ATP + Deoxycytidine ⇌ ADP + dCMP + H+ | cytoplasm | 2.7.1.74 | COBRAProtein160 | -
DCMPDA: dCMP deaminase | dCMP + H2O + H+ → dUMP + Ammonium | cytoplasm | 3.5.4.12 | COBRAProtein173 | -
TMDS: thymidylate synthase | dUMP + 5,10-Methylenetetrahydrofolate → 7,8-Dihydrofolate + dTMP | cytoplasm | 2.1.1.45 | COBRAProtein476 | -
URIDK2: uridylate kinase (dUMP) | ATP + dUMP → ADP + dUDP | cytoplasm | 2.7.4.9 | COBRAProtein501 | -
NDPK6: nucleoside-diphosphate kinase (ATP:dUDP) | ATP + dUDP ⇌ ADP + dUTP | cytoplasm | 2.7.4.6 | COBRAProtein364 | -
DUTPDP: dUTP diphosphatase | dUTP + H2O → dUMP + H+ + Diphosphate | cytoplasm | 3.6.1.23 | COBRAProtein197 or COBRAProtein196 | -
NTD1: 2'-Deoxyuridine 5'-monophosphate phosphohydrolase | dUMP + H2O → Deoxyuridine + Phosphate | cytoplasm | 3.1.3.5 | COBRAProtein576 | -
DURIK1: deoxyuridine kinase (ATP:Deoxyuridine) | ATP + Deoxyuridine → ADP + dUMP + H+ | cytoplasm | 2.7.1.21 | COBRAProtein195 | -
CYTDK8: dUTP cytidine 5 phosphotransferase | Cytidine + dUTP ⇌ CMP + dUDP + H+ | cytoplasm | 2.7.1.48 | COBRAProtein160 | -
URIK8: dUTP uridine 5 phosphotransferase | dUTP + Uridine ⇌ dUDP + H+ + UMP | cytoplasm | 2.7.1.48 | COBRAProtein160 | -
URIK9: dGTP uridine 5 phosphotransferase | dGTP + Uridine ⇌ dGDP + H+ + UMP | cytoplasm | 2.7.1.48 | COBRAProtein160 | -
NDPK5: nucleoside-diphosphate kinase (ATP:dGDP) | ATP + dGDP ⇌ ADP + dGTP | cytoplasm | 2.7.4.6 | COBRAProtein364 | -
CYTDK5: dGTP cytidine 5 phosphotransferase | Cytidine + dGTP ⇌ CMP + dGDP + H+ | cytoplasm | 2.7.1.48 | COBRAProtein160 | -
DGK1: deoxyguanylate kinase (dGMP:ATP) | ATP + dGMP ⇌ ADP + dGDP | cytoplasm | 2.7.4.8 | COBRAProtein238 | -
NTD3: 2'-Deoxycytidine 5'-monophosphate phosphohydrolase | dCMP + H2O → Deoxycytidine + Phosphate | cytoplasm | 3.1.3.5 | COBRAProtein576 | -
CYTDK7: dCTP cytidine 5 phosphotransferase | Cytidine + dCTP ⇌ CMP + dCDP + H+ | cytoplasm | 2.7.1.48 | COBRAProtein160 | -
URIK2: uridine kinase (GTP:Uridine) | GTP + Uridine → GDP + H+ + UMP | cytoplasm | 2.7.1.48 | COBRAProtein160 | -
URIK3: uridine kinase (ITP:Uridine) | ITP + Uridine → H+ + IDP + UMP | cytoplasm | 2.7.1.48 | COBRAProtein160 | -
NDPK9: nucleoside-diphophate kinase (ATP:IDP) | ATP + IDP ⇌ ADP + ITP | cytoplasm | 2.7.4.6 | COBRAProtein364 | -
CYTDK3: cytidine kinase (ITP) | Cytidine + ITP → CMP + H+ + IDP | cytoplasm | 2.7.1.48 | COBRAProtein160 | -
NTPP9: Nucleoside triphosphate pyrophosphorylase (itp) | H2O + ITP → H+ + IMP + Diphosphate | cytoplasm | 3.6.1.19 | COBRAProtein377 or COBRAProtein376 or COBRAProtein375 | -
ADSS: adenylosuccinate synthetase | L-Aspartate + GTP + IMP → N6-(1,2-Dicarboxyethyl)-AMP + GDP + 2 H+ + Phosphate | cytoplasm | 6.3.4.4 | COBRAProtein72 | -
ADSL1: adenylosuccinate lyase | N6-(1,2-Dicarboxyethyl)-AMP → AMP + Fumarate | cytoplasm | 4.3.2.2 | COBRAProtein71 | -
DHORFOR_S: (S)-dihydroorotate:fumarate oxidoreductase | (S)-Dihydroorotate + Fumarate ⇌ Orotate + Succinate | cytoplasm | 1.3.98.1 | COBRAProtein181 | -
DHORD6: dihydoorotic acid dehydrogenase (NAD) | (S)-Dihydroorotate + NAD+ ⇌ H+ + NADH + Orotate | cytoplasm | 1.3.1.14 | COBRAProtein181 | -
ORPT: orotate phosphoribosyltransferase | Orotidine 5'-phosphate + Diphosphate ⇌ Orotate + 5-Phospho-alpha-D-ribose 1-diphosphate | cytoplasm | 2.4.2.10 | COBRAProtein384 | -
DHORD: Dihydoorotic acid dehydrogenase | (S)-Dihydroorotate + O2 ⇌ Hydrogen peroxide + Orotate | cytoplasm | 1.3.3.1 | COBRAProtein181 | -
ADPT: adenine phosphoribosyltransferase | Adenine + 5-Phospho-alpha-D-ribose 1-diphosphate → AMP + Diphosphate | cytoplasm | 2.4.2.7 | COBRAProtein69 or COBRAProtein70 | -
GLUPRT: glutamine phosphoribosyldiphosphate amidotransferase | L-Glutamine + H2O + 5-Phospho-alpha-D-ribose 1-diphosphate → L-Glutamate + Diphosphate + 5-Phospho-beta-D-ribosylamine | cytoplasm | 2.4.2.14 | COBRAProtein261 | -
PRAGS: phosphoribosylglycinamide synthetase | ATP + Glycine + 5-Phospho-beta-D-ribosylamine → ADP + N1-(5-Phospho-D-ribosyl)glycinamide + H+ + Phosphate | cytoplasm | 6.3.4.13 | COBRAProtein425 | -
GUAPRT: guanine phosphoribosyltransferase | Guanine + 5-Phospho-alpha-D-ribose 1-diphosphate → GMP + Diphosphate | cytoplasm | 2.4.2.8 | COBRAProtein281 or COBRAProtein70 | -
GK1: guanylate kinase (GMP:ATP) | ATP + GMP → ADP + GDP | cytoplasm | 2.7.4.8 | COBRAProtein238 or COBRAProtein237 | -
GMPR: GMP reductase | GMP + 2 H+ + NADPH → IMP + NADP+ + Ammonium | cytoplasm | 1.7.1.7 | COBRAProtein270 | -
IMPC: IMP cyclohydrolase | H2O + IMP ⇌ 5-Formamido-1-(5-phospho-D-ribosyl)imidazole-4-carboxamide | cytoplasm | 3.5.4.10 | COBRAProtein78 | -
IMPD: IMP dehydrogenase | H2O + IMP + NAD+ → H+ + NADH + Xanthosine 5'-phosphate | cytoplasm | 1.1.1.205 | COBRAProtein309 | -
GMPS2: GMP synthase (glutamine-hydrolysing) | ATP + L-Glutamine + H2O + Xanthosine 5'-phosphate → AMP + L-Glutamate + GMP + 2 H+ + Diphosphate | cytoplasm | 6.3.5.2 | COBRAProtein271 or COBRAProtein64 or COBRAProtein65 | -
NTD9: 5'-nucleotidase (GMP) | GMP + H2O → Guanosine + Phosphate | cytoplasm | 3.1.3.5 | COBRAProtein576 | -
PNS2: purine nucleosidase (guanosine) | Guanosine + H2O → Guanine + D-Ribose | cytoplasm | 3.2.2.1 | COBRAProtein416 or COBRAProtein415 | -
NRNRH: N-ribosylnicotinamide ribohydrolase | H2O + N_Ribosylnicotinamide ⇌ Nicotinamide + D-Ribose | cytoplasm | 3.2.2.1 | COBRAProtein415 or COBRAProtein415 | -
NTD10: 5'-nucleotidase (XMP) | H2O + Xanthosine 5'-phosphate → Phosphate + Xanthosine | cytoplasm | 3.1.3.5 | COBRAProtein576 | -
PNS4: purine nucleosidase (xanthosine) | H2O + Xanthosine → D-Ribose + Xanthine | cytoplasm | 3.2.2.1 | COBRAProtein416 or COBRAProtein415 | -
XPPT: xanthine phosphoribosyltransferase | 5-Phospho-alpha-D-ribose 1-diphosphate + Xanthine → Diphosphate + Xanthosine 5'-phosphate | cytoplasm | 2.4.2.22 | COBRAProtein504 or COBRAProtein70 | -
NTD11: 5'-nucleotidase (IMP) | H2O + IMP → Inosine + Phosphate | cytoplasm | 3.1.3.5 | COBRAProtein576 | -
PNS3: purine nucleosidase (inosine) | H2O + Inosine → Hypoxanthine + D-Ribose | cytoplasm | 3.2.2.1 | COBRAProtein416 or COBRAProtein415 | -
HXPRT: hypoxanthine phosphoribosyltransferase (Hypoxanthine) | Hypoxanthine + 5-Phospho-alpha-D-ribose 1-diphosphate → IMP + Diphosphate | cytoplasm | 2.4.2.8 | COBRAProtein281 or COBRAProtein70 | -
NTP10: nucleoside-triphosphatase (ITP) | H2O + ITP → H+ + IDP + Phosphate | cytoplasm | 3.6.1.15 | COBRAProtein555 | -
PYRNS1: pyrimidine nucleosidase (uridine) | H2O + Uridine → D-Ribose + Uracil | cytoplasm | 3.2.2.8 | COBRAProtein416 | -
CYTK1: cytidylate kinase (CMP) | ATP + CMP → ADP + CDP | cytoplasm | 2.7.4.14 | COBRAProtein161 | -
NDPK3: nucleoside-diphosphate kinase (ATP:CDP) | ATP + CDP ⇌ ADP + CTP | cytoplasm | 2.7.4.6 | COBRAProtein364 | -
NTPP4: Nucleoside triphosphate pyrophosphorylase (ctp) | CTP + H2O → CMP + H+ + Diphosphate | cytoplasm | 3.6.1.19 | COBRAProtein377 or COBRAProtein376 or COBRAProtein375 | -
RNTR3: ribonucleoside-triphosphate reductase (CTP) | CTP + Reduced thioredoxin → dCTP + H2O + Oxidized thioredoxin | cytoplasm | 1.17.4.2 | COBRAProtein455 or COBRAProtein126 | -
NTP5: nucleoside-triphosphatase (CTP) | CTP + H2O → CDP + H+ + Phosphate | cytoplasm | 3.6.1.15 | COBRAProtein555 | -
RNDR3: ribonucleoside-diphosphate reductase (CDP) | CDP + Reduced thioredoxin → dCDP + H2O + Oxidized thioredoxin | cytoplasm | 1.17.4.1 | COBRAProtein453 and COBRAProtein454 | -
DCMPDA2: dCMP deaminase (CMP) | CMP + H2O + H+ → Ammonium + UMP | cytoplasm | 3.5.4.12 | COBRAProtein173 | -
DHORTS: dihydroorotase | (S)-Dihydroorotate + H2O ⇌ N-Carbamoyl-L-aspartate + H+ | cytoplasm | 3.5.2.3 | COBRAProtein182 | -
DINSK: deoxyinosine kinase | ATP + Deoxyinosine → ADP + dIMP | cytoplasm | 2.7.1.76 | COBRAProtein162 or COBRAProtein163 | -
NTPP10: 2'-Deoxyinosine-5'-triphosphate pyrophosphohydrolase | dITP + H2O ⇌ dIMP + Diphosphate | cytoplasm | 3.6.1.19 | COBRAProtein374 | -
GTPDPK: GTP diphosphokinase | ATP + GTP → AMP + Guanosine 3'-diphosphate 5'-triphosphate + H+ | cytoplasm | 2.7.6.5 | COBRAProtein280 or COBRAProtein279 | -
GTPDPDP: guanosine 3'-diphosphate 5'-triphosphate 5'-phosphohydrolase | Guanosine 3'-diphosphate 5'-triphosphate + H2O → H+ + Phosphate + Guanosine 3',5'-bis(diphosphate) | cytoplasm | 3.6.1.40 | COBRAProtein418 or COBRAProtein202 or COBRAProtein203 | -
PPGPPDP: guanosine-3',5'-bis(diphosphate) 3'-diphosphatase | H2O + Guanosine 3',5'-bis(diphosphate) → GDP + H+ + Diphosphate | cytoplasm | 3.1.7.2 | COBRAProtein279 | -
NDPK1: nucleoside-diphosphate kinase (ATP:GDP) | ATP + GDP ⇌ ADP + GTP | cytoplasm | 2.7.4.6 | COBRAProtein364 | -
NDPK2: nucleoside-diphosphate kinase (ATP:UDP) | ATP + UDP ⇌ ADP + UTP | cytoplasm | 2.7.4.6 | COBRAProtein364 | -
CTPS1: CTP synthase (NH3) | ATP + Ammonium + UTP → ADP + CTP + 2 H+ + Phosphate | cytoplasm | 6.3.4.2 | COBRAProtein149 | -
CTPS2: CTP synthase (glutamine) | ATP + L-Glutamine + H2O + UTP → ADP + CTP + L-Glutamate + 2 H+ + Phosphate | cytoplasm | 6.3.4.2 | COBRAProtein149 | -
NTPP8: Nucleoside triphosphate pyrophosphorylase (utp) | H2O + UTP → H+ + Diphosphate + UMP | cytoplasm | 3.6.1.19 | COBRAProtein377 or COBRAProtein376 or COBRAProtein375 | -
RNTR4: ribonucleoside-triphosphate reductase (UTP) | Reduced thioredoxin + UTP → dUTP + H2O + Oxidized thioredoxin | cytoplasm | 1.17.4.2 | COBRAProtein455 or COBRAProtein126 | -
CYTDK9: UTP cytidine 5 phosphotransferase | Cytidine + UTP ⇌ CMP + H+ + UDP | cytoplasm | 2.7.1.48 | COBRAProtein160 | -
NTP3: GTP hydrolase | GTP + H2O → GDP + H+ + Phosphate | cytoplasm | 3.6.1.15 | COBRAProtein371 or COBRAProtein373 or COBRAProtein370 or COBRAProtein372 | -
NTPP11: Nucleoside triphosphate pyrophosphorylase (xtp) | H2O + XTP → H+ + Diphosphate + Xanthosine 5'-phosphate | cytoplasm | 3.6.1.19 | COBRAProtein374 or COBRAProtein375 | -
NTPP2: Nucleoside triphosphate pyrophosphorylase (gtp) | GTP + H2O → GMP + H+ + Diphosphate | cytoplasm | 3.6.1.19 | COBRAProtein377 or COBRAProtein376 or COBRAProtein375 | -
NTPP6: Nucleoside triphosphate pyrophosphorylase (atp) | ATP + H2O → AMP + H+ + Diphosphate | cytoplasm | 3.6.1.19 | COBRAProtein377 or COBRAProtein376 or COBRAProtein375 | -
OMPDC: orotidine-5'-phosphate decarboxylase | H+ + Orotidine 5'-phosphate → CO2 + UMP | cytoplasm | 4.1.1.23 | COBRAProtein383 | -
PRFGS: phosphoribosylformylglycinamidine synthase | ATP + N2-Formyl-N1-(5-phospho-D-ribosyl)glycinamide + L-Glutamine + H2O → ADP + 2-(Formamido)-N1-(5-phospho-D-ribosyl)acetamidine + L-Glutamate + 2 H+ + Phosphate | cytoplasm | 6.3.5.3 | COBRAProtein432 and COBRAProtein431 and COBRAProtein430 | -
PRAIS: phosphoribosylaminoimidazole synthetase | ATP + 2-(Formamido)-N1-(5-phospho-D-ribosyl)acetamidine → ADP + 5-amino-1-(5-phospho-D-ribosyl)imidazole + H+ + Phosphate | cytoplasm | 6.3.3.1 | COBRAProtein426 | -
AIRC: phosphoribosylaminoimidazole carboxylase | 5-amino-1-(5-phospho-D-ribosyl)imidazole + CO2 → 5-amino-1-(5-phospho-D-ribosyl)imidazole-4-carboxylate + H+ | cytoplasm | 4.1.1.21 | (COBRAProtein81 and COBRAProtein80) or (COBRAProtein79 and COBRAProtein80) | -
PRASCS: phosphoribosylaminoimidazolesuccinocarboxamide synthase | 5-amino-1-(5-phospho-D-ribosyl)imidazole-4-carboxylate + L-Aspartate + ATP ⇌ (S)-2-[5-Amino-1-(5-phospho-D-ribosyl)imidazole-4-carboxamido]succinate + ADP + H+ + Phosphate | cytoplasm | 6.3.2.6 | COBRAProtein428 | -
ADSL2: adenylosuccinate lyase | (S)-2-[5-Amino-1-(5-phospho-D-ribosyl)imidazole-4-carboxamido]succinate → 5-Amino-1-(5-Phospho-D-ribosyl)imidazole-4-carboxamide + Fumarate | cytoplasm | 4.3.2.2 | COBRAProtein71 | -
AIRC2: 5-amino-1-(5-phospho-D-ribosyl)imidazole:carbon-dioxide ligase (ADP-forming) | 5-amino-1-(5-phospho-D-ribosyl)imidazole + ATP + Bicarbonate → 5-phosphoribosyl-5-carboxyaminoimidazole + ADP + 2 H+ + Phosphate | cytoplasm | 6.3.4.18 | COBRAProtein81 or COBRAProtein82 | -
AIRC3: 5-carboxyamino-1-(5-phospho-D-ribosyl)imidazole carboxymutase | 5-phosphoribosyl-5-carboxyaminoimidazole → 5-amino-1-(5-phospho-D-ribosyl)imidazole-4-carboxylate | cytoplasm | 5.4.99.18 | COBRAProtein80 | -
RNDR1: ribonucleoside-diphosphate reductase (ADP) | ADP + Reduced thioredoxin → dADP + H2O + Oxidized thioredoxin | cytoplasm | 1.17.4.1 | COBRAProtein453 and COBRAProtein454 | -
RNDR2: ribonucleoside-diphosphate reductase (GDP) | GDP + Reduced thioredoxin → dGDP + H2O + Oxidized thioredoxin | cytoplasm | 1.17.4.1 | COBRAProtein453 and COBRAProtein454 | -
RNDR4: ribonucleoside-diphosphate reductase (UDP) | Reduced thioredoxin + UDP → dUDP + H2O + Oxidized thioredoxin | cytoplasm | 1.17.4.1 | COBRAProtein453 and COBRAProtein454 | -
RNTR1: ribonucleoside-triphosphate reductase (ATP) | ATP + Reduced thioredoxin → dATP + H2O + Oxidized thioredoxin | cytoplasm | 1.17.4.2 | COBRAProtein455 or COBRAProtein126 | -
RNTR2: ribonucleoside-triphosphate reductase (GTP) | GTP + Reduced thioredoxin → dGTP + H2O + Oxidized thioredoxin | cytoplasm | 1.17.4.2 | COBRAProtein455 or COBRAProtein126 | -
CBPS2: carbamoyl-phosphate synthase | 2 ATP + Bicarbonate + Ammonium → 2 ADP + Carbamoyl phosphate + 2 H+ + Phosphate | cytoplasm | 6.3.5.5 | COBRAProtein511 | -
GDPDPK: GDP diphosphokinase | ATP + GDP → AMP + Guanosine 3',5'-bis(diphosphate) | cytoplasm | 2.7.6.5 | COBRAProtein279 | -
NTD4: 5'-nucleotidase (CMP) | CMP + H2O → Cytidine + Phosphate | cytoplasm | 3.1.3.5 | COBRAProtein576 | -
CYTDK1: cytidine kinase (ATP) | ATP + Cytidine → ADP + CMP + H+ | cytoplasm | 2.7.1.48 | COBRAProtein160 | -
CYTDK2: cytidine kinase (GTP) | Cytidine + GTP → CMP + GDP + H+ | cytoplasm | 2.7.1.48 | COBRAProtein160 | -
NTD7: 5'-nucleotidase (AMP) | AMP + H2O → Adenosine + Phosphate | cytoplasm | 3.1.3.5 | COBRAProtein576 | -
ADA: Adenosine deaminase | Adenosine + H2O + H+ → Inosine + Ammonium | cytoplasm | 3.5.4.4 | COBRAProtein63 | -
PNS1: purine nucleosidase (adenosine) | Adenosine + H2O → Adenine + D-Ribose | cytoplasm | 3.2.2.1 | COBRAProtein416 or COBRAProtein415 | -
DGNSK: deoxyguanosine kinase | ATP + Deoxyguanosine → ADP + dGMP + H+ | cytoplasm | 2.7.1.77 | COBRAProtein162 or COBRAProtein163 | -
NTD8: 2'-Deoxyguanosine 5'-monophosphate phosphohydrolase | dGMP + H2O → Deoxyguanosine + Phosphate | cytoplasm | 3.1.3.5 | COBRAProtein576 | -
NDPK10: ATP:nucleoside-diphosphate phosphatransferase | ATP + DIDP; 2'-deoxyinosine-5'-diphosphate(3-) → ADP + dITP | cytoplasm | 2.7.4.6 | COBRAProtein364 | -
NTP11: nucleoside-triphosphatase (dITP) | dITP + H2O → DIDP; 2'-deoxyinosine-5'-diphosphate(3-) + H+ + Phosphate | cytoplasm | 3.6.1.15 | COBRAProtein555 | -

Genes: COBRAProtein63, COBRAProtein66, COBRAProtein69, COBRAProtein70, COBRAProtein71, COBRAProtein72, COBRAProtein81, COBRAProtein80, COBRAProtein79, COBRAProtein82, COBRAProtein133, COBRAProtein131, COBRAProtein132, COBRAProtein130, COBRAProtein128, COBRAProtein129, COBRAProtein147, COBRAProtein149, COBRAProtein160, COBRAProtein161, COBRAProtein163, COBRAProtein162, COBRAProtein173, COBRAProtein181, COBRAProtein182, COBRAProtein194, COBRAProtein195, COBRAProtein197, COBRAProtein196, COBRAProtein238, COBRAProtein237, COBRAProtein261, COBRAProtein270, COBRAProtein271, COBRAProtein64, COBRAProtein65, COBRAProtein280, COBRAProtein279, COBRAProtein281, COBRAProtein78, COBRAProtein309, COBRAProtein364, COBRAProtein371, COBRAProtein373, COBRAProtein370, COBRAProtein372, COBRAProtein374, COBRAProtein375, COBRAProtein377, COBRAProtein376, COBRAProtein383, COBRAProtein384, COBRAProtein416, COBRAProtein415, COBRAProtein425, COBRAProtein426, COBRAProtein428, COBRAProtein432, COBRAProtein431, COBRAProtein430, COBRAProtein453, COBRAProtein454, COBRAProtein455, COBRAProtein126, COBRAProtein476, COBRAProtein498, COBRAProtein497, COBRAProtein499, COBRAProtein501, COBRAProtein504, COBRAProtein511, COBRAProtein418, COBRAProtein202, COBRAProtein203, COBRAProtein555, COBRAProtein576